Peptidoglycan biosynthesis in Escherichia coli
Subsystem of Escherichia coli str. B substr. BL21(DE3) (BioModels MODEL2408040002), a genome-scale metabolic model of Escherichia coli. It holds 5 reactions and 6 genes.
The model assigns no subsystems; reactions are grouped by the KEGG pathway of their KEGG reaction, so a group may be only a fragment of its pathway.

- Phosphoenolpyruvate + UDP-N-acetyl-D-glucosamine → Phosphate + UDP-N-acetyl-3-O-(1-carboxyvinyl)-D-glucosamine in the cytosol. UDP-N-acetylglucosamine 1-carboxyvinyltransferase (EC 2.5.1.7), encoded by murA [ECD_03054]. Rhea 18681, 18682; KEGG R00660; MetaNetX MNXR105032.
- H+ + NADPH + UDP-N-acetyl-3-O-(1-carboxyvinyl)-D-glucosamine → NADP+ + UDP-N-acetylmuramate in the cytosol. UDP-N-acetylenolpyruvoylglucosamine reductase (EC 1.3.1.98), encoded by murB [ECD_03853]. Rhea 12248, 12249; KEGG R03192; MetaNetX MNXR105041.
- L-Alanine + ATP + UDP-N-acetylmuramate → ADP + H+ + Phosphate + UDP-N-acetylmuramoyl-L-alanine in the cytosol. UDP-N-acetylmuramoyl-L-alanine synthetase (EC 6.3.2.8), encoded by murC [ECD_00092]. Rhea 23372, 23373; KEGG R03193; MetaNetX MNXR105039.
- ATP + D-Glutamate + UDP-N-acetylmuramoyl-L-alanine → ADP + H+ + Phosphate + UDP-N-acetylmuramoyl-L-alanyl-D-glutamate in the cytosol. UDP-N-acetylmuramoyl-L-alanyl-D-glutamate synthetase (EC 6.3.2.9), encoded by murD [ECD_00089]. Rhea 16429, 16430; KEGG R02783; MetaNetX MNXR105038.
- 2 D-Alanine + ATP ⇌ ADP + D-Alanyl-D-alanine + H+ + Phosphate in the cytosol. D-alanine-D-alanine ligase (reversible) (EC 6.3.2.4), encoded by ddlA [ECD_00328] or ddlB [ECD_00093]. Rhea 11224, 11225; KEGG R01150; MetaNetX MNXR95678.